Organism: Pseudomonas aeruginosa PAO1
Source: PAMDB

## Proteins
conserved hypothetical protein (PA4692); hypothetical protein (PA4691)

## Metabolites
H2O; oxygen; sulfite; hydrogen+peroxide; sulfate

Pathway: sulfite oxidation IV (PWY-5326)